Organism: Methanococcus aeolicus (strain ATCC BAA-1280 / DSM 17508 / OCM 812 / Nankai-3)

Sub-pathway: L-tryptophan from chorismate
Step 2 of 5: Anthranilate phosphoribosyltransferase, gene trpD (Maeo_1116), UniProt A6UW21, EC 2.4.2.18
  N-(5-phospho-beta-D-ribosyl)anthranilate + diphosphate = 5-phospho-alpha-D-ribose 1-diphosphate + anthranilate [RHEA:11768]
  Cofactors: Mg(2+)
  Evidence for the pathway: by sequence model
Step 3 of 5: N-(5'-phosphoribosyl)anthranilate isomerase, gene trpF (Maeo_1119), UniProt A6UW24, EC 5.3.1.24
  N-(5-phospho-beta-D-ribosyl)anthranilate = 1-(2-carboxyphenylamino)-1-deoxy-D-ribulose 5-phosphate [RHEA:21540]
  Evidence for the pathway: by sequence model
Step 5 of 5: Tryptophan synthase beta chain, gene trpB (Maeo_1120), UniProt A6UW25, EC 4.2.1.20
  (1S,2R)-1-C-(indol-3-yl)glycerol 3-phosphate + L-serine = D-glyceraldehyde 3-phosphate + L-tryptophan + H2O [RHEA:10532]
  Cofactors: pyridoxal 5'-phosphate
  Evidence for the pathway: by sequence model

Pathway: L-tryptophan biosynthesis (amino-acid biosynthesis) in Methanococcus aeolicus (strain ATCC BAA-1280 / DSM 17508 / OCM 812 / Nankai-3).
